ICAM
Organism: Homo sapiens
Source: CellChatDB, pathway

Members (6):
1. CD209, ICAM1, ICAM2, ICAM5, ITGAL, SPN